myo9aa (ZFIN:ZDB-GENE-080424-5)
GO-CAM causal activity model. Organism: Danio rerio.

Annotated activities:
- myo9aa acts causally upstream of or within swimming behavior [genetic interaction: PMID 29462312]
- myo9aa acts causally upstream of or within axon extension [genetic interaction: PMID 29462312]
- myo9aa acts causally upstream of or within neuromuscular junction development, skeletal muscle fiber [genetic interaction: PMID 31394789]
- myo9aa acts causally upstream of or within locomotory behavior [genetic interaction: PMID 27259756]
- myo9aa acts causally upstream of or within axon development [genetic interaction: PMID 27259756]